Enzyme: oxalate decarboxylase
EC 4.1.1.2
Class: Lyases > Carbon-carbon lyases > Carboxy-lyases
Systematic name: oxalate carboxy-lyase (formate-forming)
Also called: oxalate carboxy-lyase

[Reaction]
oxalate + H+ = formate + CO2

[Reactions in KEGG]
Oxalate <=> Formate + CO2 (R00522)

[Substrates]
oxalate; H+

[Products]
formate; CO2

[Pathways]
Glyoxylate and dicarboxylate metabolism (map00630)
Metabolic pathways (map01100)

[Comment]
The enzyme from Bacillus subtilis contains manganese and requires O2 for activity, even though there is no net redox change.

[Orthologs]
oxalate decarboxylase (oxdD, K01569)

[History]
EC 4.1.1.2 created 1961

[References]
HAYAISHI O et al. Enzymatic decarboxylation of oxalic acid. J Biol Chem 222:435-46 (1956) PMID:13367015
Tanner A and Bornemann S. Bacillus subtilis YvrK is an acid-induced oxalate decarboxylase. J Bacteriol 182:5271-3 (2000) PMID:10960116
Tanner A et al. Oxalate decarboxylase requires manganese and dioxygen for activity. Overexpression and characterization of Bacillus subtilis YvrK and YoaN. J Biol Chem 276:43627-34 (2001) PMID:11546787
